RNA sequencing-based analysis of the magnum tissues revealed the novel genes and biological pathways involved in the egg-white formation in the laying hen
RNA sequencing-based analysis of the magnum tissues revealed the novel genes and biological pathways involved in the egg-white formation in the laying hen. Nirvay Sah, et al. BMC Genomics. 2021;22:318. PMC8088581, F4

Gene network highlighting some of the candidate genes involved in albumen formation. The candidate genes and their interaction in potentially regulating the synthesis, secretion, and transport of molecules during egg-white formation is shown. This was derived from QIAGEN’s Ingenuity Pathway Analysis (IPA; QIAGEN Inc., https://www.qiagenbioinformatics.com/products/ingenuity-pathway-analysis). a PHGDH, ASNS; b ACE, MMP10, PROC; c TMPRSS9; and d MMP1, MMP9, REN. Differentially expressed genes in the layers were used in Ingenuity Pathway Analysis, and significant gene networks based on IPA scores were identified
